solute carrier family 1 (neutral amino acid transporter), member 5
KEGG ortholog K05616
Symbol: SLC1A5

[Pathways]
* Protein digestion and absorption (map04974)
* Central carbon metabolism in cancer (map05230)

[Functional classification]
* KEGG Orthology (KO) > Brite Hierarchies > Protein families: signaling and cellular processes > Transporters
* Transporters > Solute carrier family (SLC) > SLC1: High-affinity glutamate and neutral amino acid transporter

[Genes in model organisms]
* Homo sapiens (human): SLC1A5
* Mus musculus (house mouse): Slc1a5
* Rattus norvegicus (rat): Slc1a5
* Danio rerio (zebrafish): slc1a5

[Cross-references]
* GO: 0015175
* TC: 2.A.23.3.2 2.A.23.3.3

[References]
* Kekuda R et al. Cloning of the sodium-dependent, broad-scope, neutral amino acid transporter Bo from a human placental choriocarcinoma cell line. J Biol Chem 271:18657-61 (1996) PMID:8702519
* Broer S. Amino acid transport across mammalian intestinal and renal epithelia. Physiol Rev 88:249-86 (2008) doi:10.1152/physrev.00018.2006
